MNXR164458: reaction in the MetaNetX namespace

Reaction: dTDP-4-formamido-4,6-dideoxy-alpha-D-glucose (MNXM1100455) + a tetrahydrofolate (MNXM13027) = dTDP-4-amino-4,6-dideoxy-alpha-D-glucose (MNXM114266) + an N10-formyltetrahydrofolate (MNXM8615)
Not balanced or not checked.
Compounds:
- dTDP-4-formamido-4,6-dideoxy-alpha-D-glucose (MNXM1100455; chebi:138034), C17H25N3O15P2, charge -2, SMILES CC1=CN([C@H]2C[C@H](O)[C@@H](COP(=O)([O-])OP(=O)([O-])O[C@H]3O[C@H](C)[C@@H](NC=O)[C@H](O)[C@H]3O)O2)C(=O)NC1=O
- a tetrahydrofolate (MNXM13027; metacycM:THF-GLU-N), C19H21N7O5*, charge -1, SMILES [*]C(=O)CC[C@H](NC(=O)C1=CC=C(NC[C@H]2CNC3=C(N2)C(=O)NC(N)=N3)C=C1)C(=O)[O-]
- dTDP-4-amino-4,6-dideoxy-alpha-D-glucose (MNXM114266; chebi:68501), C16H26N3O14P2, charge -1, SMILES CC1=CN([C@H]2C[C@H](O)[C@@H](COP(=O)([O-])OP(=O)([O-])O[C@H]3O[C@H](C)[C@@H]([NH3+])[C@H](O)[C@H]3O)O2)C(=O)NC1=O
- an N10-formyltetrahydrofolate (MNXM8615; metacycM:FORMYL-THF-GLU-N), C20H21N7O6*, charge -1, SMILES [*]C(=O)CC[C@H](NC(=O)C1=CC=C(N(C=O)C[C@H]2CNC3=C(N2)C(=O)NC(N)=N3)C=C1)C(=O)[O-]

The same reaction in each source database:
- MetaCyc RXN-19790: dTDP-viosamine + an N10-formyltetrahydrofolate => dTDP-4-formamido-4,6-dideoxy-alpha-D-glucose + a tetrahydrofolate + H+
- ModelSEED rxn44378: dTDP-4-amino-4,6-dideoxy-D-glucose + FORMYL-THF-GLU-N = H+ + THF-GLU-N + dTDP-4-formamido-4,6-dideoxy-alpha-D-glucose
